Pathway figure: Schematic diagram showing the apoptosis effects of MB8 in HepG2 cell
Paper: New Self-assembled Supramolecular Bowls as Potent Anticancer Agents for Human Hepatocellular Carcinoma. Hae Seong Song, et al. Sci Rep. 2019;9:242. PMC6338755, F7

Caption: Schematic diagram showing the apoptosis effects of MB8 in HepG2 cell. Increasing the expression of GLUT4 protein as well as promoting β-oxidation of fatty acids, thereby activating the TCA cycle in the mitochondria and increasing the production of ROS. These signal transduction activates the intrinsic apoptosis pathway, and cleavage of caspase 8 activates the extrinsic apoptosis pathway. Through these various pathways, MB8 induces strong apoptosis in HCC.
